RHEA:21332: glucosamine N-acetyltransferase

Enzyme classification: EC 2.3.1.3, glucosamine N-acetyltransferase
Equation: D-glucosamine + acetyl-CoA = N-acetyl-D-glucosamine + CoA + H(+)
Participants:
- D-glucosamine [2-ammonio-2-deoxy-D-glucopyranose]: CHEBI:58723; formula C6H14NO5, charge 1; SMILES [NH3+][C@H]1C(O)O[C@H](CO)[C@@H](O)[C@@H]1O
- acetyl-CoA [acetyl-CoA(4−)]: CHEBI:57288; formula C23H34N7O17P3S, charge -4; SMILES CC(=O)SCCNC(=O)CCNC(=O)[C@H](O)C(C)(C)COP(=O)([O-])OP(=O)([O-])OC[C@H]1O[C@@H](n2cnc3c(N)ncnc32)[C@H](O)[C@@H]1OP(=O)([O-])[O-]
- N-acetyl-D-glucosamine: CHEBI:506227; formula C8H15NO6, charge 0; SMILES CC(=O)N[C@H]1C(O)O[C@H](CO)[C@@H](O)[C@@H]1O
- CoA [coenzyme A(4−)]: CHEBI:57287; formula C21H32N7O16P3S, charge -4; SMILES CC(C)(COP(=O)([O-])OP(=O)([O-])OC[C@H]1O[C@@H](n2cnc3c(N)ncnc32)[C@H](O)[C@@H]1OP(=O)([O-])[O-])[C@@H](O)C(=O)NCCC(=O)NCCS
- H(+) [hydron]: CHEBI:15378; formula H, charge 1; SMILES [H+]
Reaction SMILES (left to right): [NH3+][C@H]1C(O)O[C@H](CO)[C@@H](O)[C@@H]1O.CC(=O)SCCNC(=O)CCNC(=O)[C@H](O)C(C)(C)COP(=O)([O-])OP(=O)([O-])OC[C@H]1O[C@@H](N2C=NC3=C2N=CN=C3N)[C@H](O)[C@@H]1OP(=O)([O-])[O-]>>CC(=O)N[C@H]1C(O)O[C@H](CO)[C@@H](O)[C@@H]1O.CC(C)(COP(=O)([O-])OP(=O)([O-])OC[C@H]1O[C@@H](N2C=NC3=C2N=CN=C3N)[C@H](O)[C@@H]1OP(=O)([O-])[O-])[C@@H](O)C(=O)NCCC(=O)NCCS.[H+]
Status: approved, chemically balanced.
Gene Ontology function: GO:0047932 glucosamine N-acetyltransferase activity
Cross-references: MetaCyc GLUCOSAMINE-N-ACETYLTRANSFERASE-RXN; KEGG R01204

Literature: PMID:12980946
